Drug: Eptazocine (INN)
KEGG drug D07904

[Properties]
  Formula: C15H21NO
  Exact mass: 231.1623
  Mol weight: 231.33

[Efficacy]
  Analgesic, Opioid receptor agonist/antagonist

[Targets]
  OPRK1

[Pathways of the targets]
  Neuroactive ligand-receptor interaction (hsa04080)

[Class]
  Neuropsychiatric agent
  DG01564  Opioid receptor agonist
  DG01562  kappa-Opioid receptor agonist
  Analgesic
  DG01984  Opioid analgesics
  DG01586  Opioid receptor antagonist

[Classification]
  Drug groups > Neuropsychiatric agent > DG01564  Opioid receptor agonist > DG01562  kappa-Opioid receptor agonist > DG01340  Eptazocine
  Drug groups > Analgesic > DG01984  Opioid analgesics > DG01340  Eptazocine
  Drug groups > Analgesic > DG01586  Opioid receptor antagonist > DG01340  Eptazocine
  Target-based classification of drugs > G Protein-coupled receptors > Rhodopsin family > Opioid > OPRK1

[Comment]
  Benzomorphan derivative
  Chemical structure group: DG01340

[Cross-references]
  CAS: 72522-13-5
  PubChem: 96024600
  LigandBox: D07904
  NIKKAJI: J21.210E
